Glycerol kinase (gene GK, UniProt Q0IID9, BMDBP00930)

Organism: Bos taurus
Type: enzyme
EC: 2.7.1.30
General function: Energy production and conversion
Specific function: Key enzyme in the regulation of glycerol uptake and metabolism.

Pathways:
Glycerol degradation via glycerol kinase pathway; Glycerolipid Metabolism (SMP0087230); Polyol metabolism; Sn-glycerol 3-phosphate from glycerol: step 1/1

Associated metabolites:
Glycerol 3-phosphate; Glycerol; ADP